Relations of Homo sapiens PF4 in Comparative Toxicogenomics Database, through Pathway Commons
This database curates links between chemicals and genes. Its gene-to-gene pairs are inferred by rule, often only because both genes are linked to the same chemical, so the cited papers may not show a direct effect.

PF4 has its expression controlled by IFNA1 [PMID 20370541]; IFNA13 [PMID 20370541].
PF4 has its state changed by BCHE [PMID 22273509, 30080993]; CYP2A6 [PMID 10616189, 22273509]; SLC16A1 [PMID 17976262, 19239227, 22273509].
PF4 is affected by ADP [PMID 19428933, 29439388]; Arsenic [PMID 24675094]; CGP 52608 [PMID 28238834]; Glucose [PMID 31655124]; Lactic Acid [PMID 30851411]; Silidianin [PMID 29439388]; Verapamil [PMID 2962587]; acetylsalicylic acid [PMID 17303692]; aflatoxin B1 [PMID 27153756]; benzene [PMID 15929907, 16286641, 17119257]; benzo[a]pyrene [PMID 27901495]; benzoic acid [PMID 22273509]; cangrelor [PMID 22273509]; cocaine [PMID 10814631]; doxorubicin [PMID 25896364, 29803840]; entinostat [PMID 27188386]; fructose [PMID 31655124]; heparin [PMID 2437338, 2709525]; hydroquinone O-beta-D-glucopyranoside [PMID 17103032]; lipopolysaccharide [PMID 15788441, 21979172]; methotrexate [PMID 17400583]; nortriptyline [PMID 10770450]; paroxetine [PMID 10770450]; poly(styrene) [PMID 19428933]; rebaudioside A [PMID 31655124].
PF4 is affected by sertraline [PMID 15932816]; silibinin [PMID 29439388]; silicon dioxide [PMID 25895662]; silychristin [PMID 29439388]; steviol [PMID 31655124]; stevioside [PMID 31655124]; valproic acid [PMID 24383497, 24935251, 25979313]; zidovudine [PMID 20370541].
PF4 is in a complex with FCGR2A; RORA.